Troglitazone (part 2 of 2)
Mus musculus, Comparative Toxicogenomics Database, MeSH D000077288

- [INS1 protein co-treated with Dexamethasone co-treated with 1-Methyl-3-isobutylxanthine co-treated with Troglitazone] results in increased expression of CEBPA protein (PMID 26117538)
- JMJD6 mutant form inhibits the reaction [[INS1 protein co-treated with Dexamethasone co-treated with 1-Methyl-3-isobutylxanthine co-treated with Troglitazone] results in increased expression of CEBPA protein] (PMID 26117538)
- (+)-JQ1 compound inhibits the reaction [[INS1 protein co-treated with Dexamethasone co-treated with 1-Methyl-3-isobutylxanthine co-treated with Troglitazone] results in increased expression of CEBPA protein] (PMID 26117538)
- [Troglitazone co-treated with Buthionine Sulfoximine] results in increased expression of CXCL1 mRNA (PMID 31294483)
- [Troglitazone co-treated with Buthionine Sulfoximine] results in increased expression of CXCL2 mRNA (PMID 31294483)
- 2-chloro-5-nitrobenzanilide inhibits the reaction [Troglitazone results in increased activity of CYP1A1 protein] (PMID 18308446)
- ellipticine inhibits the reaction [Troglitazone results in increased activity of CYP1A1 protein] (PMID 18308446)
- PPARG protein affects the reaction [Troglitazone results in increased activity of CYP1A1 protein] (PMID 18308446)
- PPARG protein affects the reaction [Troglitazone results in increased expression of CYP1A1 mRNA] (PMID 18308446)
- [Troglitazone binds to and results in increased activity of PPARG protein] promotes the reaction [PPARG protein binds to CYP1A1 promoter] (PMID 18308446)
- [Troglitazone binds to and results in increased activity of PPARG protein] promotes the reaction [[PPARG protein binds to CYP1A1 promoter] which results in increased expression of CYP1A1 mRNA] (PMID 18308446, 18308446)
- [Troglitazone results in increased activity of PPARG protein] which results in increased expression of ERO1A mRNA (PMID 17452443)
- Troglitazone promotes the reaction [PPARG protein results in increased expression of FABP4 mRNA] (PMID 10871190)
- [Troglitazone results in increased activity of PPARG protein] which results in increased expression of FABP4 mRNA (PMID 11089532)
- [Troglitazone co-treated with Diethylstilbestrol] results in increased expression of FAS protein (PMID 22710028)
- [Urethane co-treated with Troglitazone] results in increased expression of FLT1 mRNA (PMID 18465119)
- [Urethane co-treated with Troglitazone] results in increased expression of FOS mRNA (PMID 18465119)
- [Troglitazone co-treated with Buthionine Sulfoximine] results in increased expression of HMOX1 mRNA (PMID 31294483)
- Troglitazone promotes the reaction [HRAS protein results in increased susceptibility to Urethane] (PMID 26558449)
- [Troglitazone co-treated with Buthionine Sulfoximine] results in increased expression of IL6 mRNA (PMID 31294483)
- Troglitazone inhibits the reaction [Lipopolysaccharides results in increased expression of IL6 mRNA] (PMID 10807946)
- Troglitazone promotes the reaction [Capsaicin results in decreased secretion of IL6 protein] (PMID 17719033)
- [INS1 protein co-treated with Dexamethasone co-treated with 1-Methyl-3-isobutylxanthine co-treated with Troglitazone] results in increased expression of JMJD6 mRNA (PMID 26117538)
- [INS1 protein co-treated with Dexamethasone co-treated with 1-Methyl-3-isobutylxanthine co-treated with Troglitazone] results in increased expression of JMJD6 protein (PMID 26117538)
- [INS1 protein co-treated with Dexamethasone co-treated with 1-Methyl-3-isobutylxanthine co-treated with Troglitazone] results in increased expression of PPARG protein (PMID 26117538)
- JMJD6 mutant form inhibits the reaction [[INS1 protein co-treated with Dexamethasone co-treated with 1-Methyl-3-isobutylxanthine co-treated with Troglitazone] results in increased expression of PPARG protein] (PMID 26117538)
- (+)-JQ1 compound inhibits the reaction [[INS1 protein co-treated with Dexamethasone co-treated with 1-Methyl-3-isobutylxanthine co-treated with Troglitazone] results in increased expression of PPARG protein] (PMID 26117538)
- [Urethane co-treated with Troglitazone] results in increased expression of KDR mRNA (PMID 18465119)
- [Troglitazone co-treated with Diethylstilbestrol] results in increased expression of LPL protein (PMID 22710028)
- Troglitazone inhibits the reaction [Calcitriol results in decreased expression of LPL mRNA] (PMID 16368784)
- Troglitazone inhibits the reaction [Tretinoin results in decreased expression of LPL mRNA] (PMID 16368784)
- Troglitazone results in increased phosphorylation of and results in increased activity of MAPK3 protein (PMID 18599600)
- Troglitazone binds to and results in increased activity of NR1I2 protein (PMID 33049310)
- [Troglitazone co-treated with Diethylnitrosamine] results in increased expression of PCNA mRNA (PMID 18597072)
- [Urethane co-treated with Troglitazone] results in increased expression of PCNA protein (PMID 18465119)
- Oleic Acid inhibits the reaction [Troglitazone results in decreased expression of PPARA mRNA] (PMID 11056218)
- PPARG protein promotes the reaction [Troglitazone results in increased expression of PPARGC1A mRNA] (PMID 16513826)
- PPARG protein results in increased susceptibility to Troglitazone (PMID 15581905)
- Troglitazone binds to and results in decreased activity of PPARG protein (PMID 16368784)
- Troglitazone binds to and results in increased activity of PPARG protein (PMID 10871190, 19577614, 33049310)
- [Troglitazone co-treated with Diethylstilbestrol] results in increased expression of PPARG protein (PMID 22710028)
- Troglitazone promotes the reaction [PPARG protein results in increased expression of SORBS1 mRNA] (PMID 10871190)
- [Troglitazone results in increased activity of PPARG protein] which results in increased expression of UCP2 mRNA (PMID 11089532)
- 2-(2-amino-3-methoxyphenyl)-4H-1-benzopyran-4-one inhibits the reaction [Troglitazone results in increased expression of PTGS2 mRNA] (PMID 16446079)
- [Troglitazone co-treated with Diethylnitrosamine] results in decreased expression of RAF1 mRNA (PMID 18597072)
- [Troglitazone co-treated with Buthionine Sulfoximine] results in increased expression of S100A8 mRNA (PMID 31294483)
- [Troglitazone co-treated with Buthionine Sulfoximine] results in increased expression of S100A9 mRNA (PMID 31294483)
- [Troglitazone results in increased expression of SLC2A1 mRNA] which results in increased uptake of Glucose (PMID 8895337)
- [Troglitazone results in increased expression of SLC2A1 protein] which results in increased uptake of Glucose (PMID 8895337)
- SOD2 protein affects the reaction [Troglitazone results in increased abundance of Superoxides] (PMID 17150972)
- SOD2 protein affects the susceptibility to Troglitazone (PMID 17150972, 18495193)
- [Troglitazone co-treated with Buthionine Sulfoximine] results in increased phosphorylation of STAT3 protein (PMID 31294483)
- SULT1A1 protein results in increased sulfation of Troglitazone (PMID 11181495)
- [Urethane co-treated with Troglitazone] results in increased expression of TEK mRNA (PMID 18465119)
- [Troglitazone co-treated with Diethylnitrosamine] results in increased expression of TGFB1 mRNA (PMID 18597072)
- Troglitazone inhibits the reaction [Lipopolysaccharides results in increased expression of TNF mRNA] (PMID 10807946)
- Troglitazone inhibits the reaction [Lipopolysaccharides results in increased expression of TNF protein] (PMID 10807946)
- Troglitazone promotes the reaction [Diethylnitrosamine results in increased expression of TPM1 mRNA] (PMID 18597072)
- 2-chloro-5-nitrobenzanilide inhibits the reaction [Troglitazone promotes the reaction [Diethylhexyl Phthalate results in increased expression of TRIM17 protein]] (PMID 21856391)
- Troglitazone promotes the reaction [Diethylhexyl Phthalate results in increased expression of TRIM17 protein] (PMID 21856391)
- Oleic Acid inhibits the reaction [Troglitazone results in decreased expression of UCP3 mRNA] (PMID 11056218)
- [Troglitazone co-treated with Buthionine Sulfoximine] results in increased expression of VCAM1 mRNA (PMID 31294483)
- [Troglitazone co-treated with Diethylnitrosamine] results in increased expression of VEGFA mRNA (PMID 18597072)
- [Troglitazone co-treated with Diethylnitrosamine] results in increased expression of VEGFB mRNA (PMID 18597072)
- [Urethane co-treated with Troglitazone] results in increased expression of VEGFC mRNA (PMID 18465119)

Effects on cell and tissue processes:
- Troglitazone inhibits the reaction [Calcitriol results in decreased adipose tissue development], in 3T3-L1 Cells (PMID 16368784)
- [Troglitazone results in decreased aerobic electron transport chain] which affects fatty acid oxidation, in Liver, Mitochondria, Liver (PMID 38676573)
- 2-chloro-5-nitrobenzanilide inhibits the reaction [Troglitazone results in increased apoptotic process], in Osteoblasts, Cell Line (PMID 17363128)
- MAP2K1 protein inhibits the reaction [Troglitazone results in increased apoptotic process], in Osteoblasts, Cell Line (PMID 17363128)
- SB 203580 inhibits the reaction [Troglitazone results in increased apoptotic process], in Osteoblasts, Cell Line (PMID 17363128)
- Troglitazone results in increased apoptotic process, in Osteoblasts, Cell Line (PMID 17363128)
- U 0126 promotes the reaction [Troglitazone results in increased apoptotic process], in Osteoblasts, Cell Line (PMID 17363128)
- Troglitazone results in decreased bile acid secretion, in Hepatocytes, Cells, Cultured (PMID 27160211)
- [Troglitazone results in decreased bile acid secretion] which results in decreased secretion of Taurocholic Acid, in Hepatocytes, Cells, Cultured (PMID 27160211)
- Troglitazone promotes the reaction [[[1-Methyl-3-isobutylxanthine co-treated with INS1 protein] affects cellular lipid metabolic process] which results in increased abundance of Lipids], in 3T3-L1 Cells (PMID 34323617)
- Troglitazone promotes the reaction [[[Dexamethasone co-treated with 1-Methyl-3-isobutylxanthine co-treated with INS1 protein] affects cellular lipid metabolic process] which results in increased abundance of Lipids], in 3T3-L1 Cells (PMID 34323617)
- Troglitazone results in decreased erythrocyte development, in Erythrocytes (PMID 28973697)
- Troglitazone results in decreased erythrocyte differentiation, in Reticulocytes (PMID 28973697)
- [INS1 protein co-treated with Dexamethasone co-treated with 1-Methyl-3-isobutylxanthine co-treated with Troglitazone] results in increased fat cell differentiation, in Fibroblasts, Cell Line, Tumor (PMID 26117538)
- JMJD6 mutant form inhibits the reaction [[INS1 protein co-treated with Dexamethasone co-treated with 1-Methyl-3-isobutylxanthine co-treated with Troglitazone] results in increased fat cell differentiation], in Fibroblasts, Cell Line, Tumor (PMID 26117538)
- (+)-JQ1 compound inhibits the reaction [[INS1 protein co-treated with Dexamethasone co-treated with 1-Methyl-3-isobutylxanthine co-treated with Troglitazone] results in increased fat cell differentiation], in Fibroblasts, Cell Line, Tumor (PMID 26117538)
- [Troglitazone co-treated with INS1 protein] results in increased fat cell differentiation, in 3T3-L1 Cells (PMID 22953781)
- [[Troglitazone co-treated with INS1 protein] results in increased fat cell differentiation] which results in increased activity of GPD1 protein, in 3T3-L1 Cells (PMID 22953781)
- [[Troglitazone co-treated with INS1 protein] results in increased fat cell differentiation] which results in increased expression of FABP4 protein, in 3T3-L1 Cells (PMID 22953781)
- [[Troglitazone co-treated with INS1 protein] results in increased fat cell differentiation] which results in increased expression of LPL protein, in 3T3-L1 Cells (PMID 22953781)
- [[Troglitazone co-treated with INS1 protein] results in increased fat cell differentiation] which results in increased expression of PPARG protein, in 3T3-L1 Cells (PMID 22953781)
- [[Troglitazone co-treated with INS1 protein] results in increased fat cell differentiation] which results in increased lipid droplet formation, in 3T3-L1 Cells (PMID 22953781)
- Troglitazone inhibits the reaction [IL1B protein results in decreased fat cell differentiation], in 3T3-L1 Cells (PMID 7956951)
- Troglitazone inhibits the reaction [IL6 protein results in decreased fat cell differentiation], in 3T3-L1 Cells (PMID 7956951)
- Troglitazone inhibits the reaction [LIF protein results in decreased fat cell differentiation], in 3T3-L1 Cells (PMID 7956951)
- Troglitazone inhibits the reaction [TNF protein results in decreased fat cell differentiation], in 3T3-L1 Cells (PMID 7956951)
- Buthionine Sulfoximine promotes the reaction [[Troglitazone affects glutathione metabolic process] which results in decreased abundance of Glutathione], in Liver (PMID 31294483)
- [Troglitazone affects glutathione metabolic process] which results in decreased abundance of Glutathione, in Liver (PMID 31294483)
- [[Troglitazone co-treated with Rosiglitazone] affects glutathione metabolic process] which results in decreased abundance of Glutathione, in Liver (PMID 31294483)
- Troglitazone results in increased MAPK cascade, in Osteoblasts, Cell Line (PMID 17363128)
- Troglitazone inhibits the reaction [APP protein modified form results in increased negative regulation of cell population proliferation], in Neocortex, Neurons, Cells, Cultured (PMID 30328325)
- Troglitazone inhibits the reaction [APP protein modified form results in increased negative regulation of cell population proliferation], in Neural Stem Cells, Cell Line, Tumor (PMID 30328325)
- Troglitazone results in increased negative regulation of cellular response to hypoxia, in Liver (PMID 28973697)
- Troglitazone inhibits the reaction [APP protein modified form results in increased positive regulation of apoptotic process], in Neocortex, Neurons, Cells, Cultured (PMID 30328325)
- Troglitazone inhibits the reaction [APP protein modified form results in increased positive regulation of apoptotic process], in Neural Stem Cells, Cell Line, Tumor (PMID 30328325)
- Troglitazone results in increased positive regulation of endothelial cell proliferation, in Adipose Tissue, Brown, Endothelial Cells (PMID 28973697)
- Troglitazone results in increased positive regulation of fat cell differentiation, in 3T3-L1 Cells (PMID 24559133)
- Troglitazone results in increased positive regulation of macrophage activation, in Macrophages (PMID 28973697)
- Troglitazone inhibits the reaction [APP protein modified form results in increased positive regulation of NF-kappaB transcription factor activity], in Neural Stem Cells, Cell Line, Tumor (PMID 30328325)
- Troglitazone inhibits the reaction [APP protein modified form results in increased positive regulation of NF-kappaB transcription factor activity], in Neocortex, Neurons, Cells, Cultured (PMID 30328325)
- Troglitazone results in increased positive regulation of peroxisome proliferator activated receptor signaling pathway, in Myoblasts, Cell Line (PMID 18434188)
- 2-chloro-5-nitrobenzanilide inhibits the reaction [Troglitazone results in decreased regulation of mitochondrial membrane potential], in Osteoblasts, Cell Line (PMID 17363128)
- SB 203580 inhibits the reaction [Troglitazone results in decreased regulation of mitochondrial membrane potential], in Osteoblasts, Cell Line (PMID 17363128)
- Troglitazone results in decreased regulation of mitochondrial membrane potential, in Osteoblasts, Cell Line (PMID 17363128)
